jujuboside A
Mus musculus, Comparative Toxicogenomics Database, MeSH C087808

Jujuboside A results in increased expression of mRNA:
- Nfil3, Nr1d1 (PMID 37330271)
- Il10 (PMID 36502962)

Jujuboside A results in decreased expression of mRNA:
- Mapk1, Mapk3 (PMID 37330271)

Jujuboside A results in decreased expression of protein:
- Mapk1, Mapk3 (PMID 37330271)

Jujuboside A results in increased expression of protein:
- Nfil3 (PMID 37330271)

Interactions in context:
- jujuboside A inhibits the reaction [LEPR mutant form results in decreased expression of ACOX1 protein] (PMID 39059604)
- jujuboside A affects the reaction [[Midazolam co-treated with Lipopolysaccharides] affects the expression of AIF1 protein] (PMID 37330271)
- NFIL3 protein affects the reaction [jujuboside A affects the reaction [[Midazolam co-treated with Lipopolysaccharides] affects the expression of AIF1 protein]] (PMID 37330271)
- 3-methyladenine affects the reaction [jujuboside A inhibits the reaction [lipopolysaccharide, E coli O55-B5 results in increased expression of BAX protein]] (PMID 36502962)
- jujuboside A inhibits the reaction [lipopolysaccharide, E coli O55-B5 results in increased expression of BAX protein] (PMID 36502962)
- 3-methyladenine inhibits the reaction [jujuboside A inhibits the reaction [lipopolysaccharide, E coli O55-B5 results in decreased expression of BCL2 protein]] (PMID 36502962)
- jujuboside A inhibits the reaction [lipopolysaccharide, E coli O55-B5 results in decreased expression of BCL2 protein] (PMID 36502962)
- 3-methyladenine inhibits the reaction [jujuboside A promotes the reaction [lipopolysaccharide, E coli O55-B5 results in increased expression of BECN1 protein]] (PMID 36502962)
- jujuboside A promotes the reaction [lipopolysaccharide, E coli O55-B5 results in increased expression of BECN1 protein] (PMID 36502962)
- 3-methyladenine inhibits the reaction [jujuboside A inhibits the reaction [lipopolysaccharide, E coli O55-B5 results in increased cleavage of CASP3 protein]] (PMID 36502962)
- jujuboside A inhibits the reaction [lipopolysaccharide, E coli O55-B5 results in increased cleavage of CASP3 protein] (PMID 36502962)
- jujuboside A affects the reaction [[Midazolam co-treated with Lipopolysaccharides] affects the expression of CCL2 mRNA] (PMID 37330271)
- jujuboside A inhibits the reaction [Lipopolysaccharides results in increased expression of CCL2 mRNA] (PMID 37330271)
- jujuboside A affects the reaction [[Midazolam co-treated with Lipopolysaccharides] affects the expression of CCL5 mRNA] (PMID 37330271)
- jujuboside A inhibits the reaction [LEPR mutant form results in decreased expression of CPT1A protein] (PMID 39059604)
- jujuboside A affects the reaction [[Midazolam co-treated with Lipopolysaccharides] affects the expression of CSF1R mRNA] (PMID 37330271)
- NFIL3 protein affects the reaction [jujuboside A affects the reaction [[Midazolam co-treated with Lipopolysaccharides] affects the expression of CSF1R mRNA]] (PMID 37330271)
- 3-methyladenine inhibits the reaction [jujuboside A inhibits the reaction [lipopolysaccharide, E coli O55-B5 results in increased expression of CYBB protein]] (PMID 36502962)
- jujuboside A inhibits the reaction [lipopolysaccharide, E coli O55-B5 results in increased expression of CYBB protein] (PMID 36502962)
- jujuboside A inhibits the reaction [LEPR mutant form results in increased expression of CYP2E1 protein] (PMID 39059604)
- jujuboside A inhibits the reaction [[Fatty Acids, Nonesterified co-treated with Glucose] results in increased expression of GPT protein] (PMID 39059604)
- jujuboside A inhibits the reaction [LEPR mutant form results in increased expression of GPT protein] (PMID 39059604)
- jujuboside A promotes the reaction [lipopolysaccharide, E coli O55-B5 results in increased expression of IL10 mRNA] (PMID 36502962)
- jujuboside A inhibits the reaction [lipopolysaccharide, E coli O55-B5 results in increased expression of IL18 protein] (PMID 36502962)
- 3-methyladenine inhibits the reaction [jujuboside A inhibits the reaction [lipopolysaccharide, E coli O55-B5 results in increased expression of and results in increased cleavage of IL1B protein]] (PMID 36502962)
- jujuboside A affects the reaction [[Midazolam co-treated with Lipopolysaccharides] affects the expression of IL1B mRNA] (PMID 37330271)
- jujuboside A inhibits the reaction [Glucose promotes the reaction [Fatty Acids, Nonesterified results in increased expression of IL1B protein]] (PMID 39059604)
- jujuboside A inhibits the reaction [LEPR mutant form results in increased expression of IL1B protein] (PMID 39059604)
- jujuboside A inhibits the reaction [lipopolysaccharide, E coli O55-B5 results in increased expression of and results in increased cleavage of IL1B protein] (PMID 36502962)
- jujuboside A inhibits the reaction [lipopolysaccharide, E coli O55-B5 results in increased expression of IL1B mRNA] (PMID 36502962)
- jujuboside A inhibits the reaction [Lipopolysaccharides results in increased expression of IL1B mRNA] (PMID 37330271)
- jujuboside A inhibits the reaction [Lipopolysaccharides results in increased expression of IL1B protein] (PMID 37330271)
- jujuboside A inhibits the reaction [Lipopolysaccharides results in increased phosphorylation of IL1B protein] (PMID 37330271)
- NFIL3 protein affects the reaction [jujuboside A affects the reaction [[Midazolam co-treated with Lipopolysaccharides] affects the expression of IL1B mRNA]] (PMID 37330271)
- NFIL3 protein affects the reaction [jujuboside A affects the reaction [[Midazolam co-treated with Lipopolysaccharides] affects the expression of IL1B protein]] (PMID 37330271)
- jujuboside A affects the reaction [[Midazolam co-treated with Lipopolysaccharides] affects the expression of IL6 mRNA] (PMID 37330271)
- jujuboside A inhibits the reaction [Fatty Acids, Nonesterified promotes the reaction [Glucose results in increased expression of IL6 protein]] (PMID 39059604)
- jujuboside A inhibits the reaction [LEPR mutant form results in increased expression of IL6 protein] (PMID 39059604)
- jujuboside A inhibits the reaction [Lipopolysaccharides results in increased expression of IL6 mRNA] (PMID 37330271)
- NFIL3 protein affects the reaction [jujuboside A affects the reaction [[Midazolam co-treated with Lipopolysaccharides] affects the expression of IL6 mRNA]] (PMID 37330271)
- jujuboside A affects the reaction [[Midazolam co-treated with Lipopolysaccharides] affects the expression of IL6RA mRNA] (PMID 37330271)
- NFIL3 protein affects the reaction [jujuboside A affects the reaction [[Midazolam co-treated with Lipopolysaccharides] affects the expression of IL6RA mRNA]] (PMID 37330271)
- jujuboside A inhibits the reaction [LEPR mutant form results in decreased expression of PPARA protein] (PMID 39059604)
- jujuboside A inhibits the reaction [LEPR mutant form results in increased expression of TNF protein] (PMID 39059604)
- jujuboside A inhibits the reaction [LEPR mutant form results in increased expression of YY1 protein] (PMID 39059604)
- 3-methyladenine inhibits the reaction [jujuboside A promotes the reaction [lipopolysaccharide, E coli O55-B5 results in increased lipidation of MAP1LC3B protein]] (PMID 36502962)
- jujuboside A promotes the reaction [lipopolysaccharide, E coli O55-B5 results in increased lipidation of MAP1LC3B protein] (PMID 36502962)
- jujuboside A affects the reaction [[Midazolam co-treated with Lipopolysaccharides] affects the expression of MAPK1 mRNA] (PMID 37330271)
- jujuboside A affects the reaction [[Midazolam co-treated with Lipopolysaccharides] affects the phosphorylation of and affects the expression of MAPK1 protein] (PMID 37330271)
- jujuboside A inhibits the reaction [Lipopolysaccharides results in increased phosphorylation of MAPK1 protein] (PMID 37330271)
- [Lipopolysaccharides co-treated with jujuboside A] results in increased expression of MAPK1 protein (PMID 37330271)
- NFIL3 protein affects the reaction [jujuboside A affects the reaction [[Midazolam co-treated with Lipopolysaccharides] affects the expression of MAPK1 mRNA]] (PMID 37330271)
- NFIL3 protein affects the reaction [jujuboside A affects the reaction [[Midazolam co-treated with Lipopolysaccharides] affects the phosphorylation of and affects the expression of MAPK1 protein]] (PMID 37330271)
- jujuboside A affects the reaction [[Midazolam co-treated with Lipopolysaccharides] affects the expression of MAPK3 mRNA] (PMID 37330271)
- jujuboside A affects the reaction [[Midazolam co-treated with Lipopolysaccharides] affects the phosphorylation of and affects the expression of MAPK3 protein] (PMID 37330271)
- jujuboside A inhibits the reaction [Lipopolysaccharides results in increased phosphorylation of MAPK3 protein] (PMID 37330271)
- NFIL3 protein affects the reaction [jujuboside A affects the reaction [[Midazolam co-treated with Lipopolysaccharides] affects the expression of MAPK3 mRNA]] (PMID 37330271)
- jujuboside A affects the reaction [[Midazolam co-treated with Lipopolysaccharides] affects the expression of NFIL3 mRNA] (PMID 37330271)
- jujuboside A affects the reaction [[Midazolam co-treated with Lipopolysaccharides] affects the expression of NFIL3 protein] (PMID 37330271)
- jujuboside A inhibits the reaction [Lipopolysaccharides results in decreased expression of NFIL3 mRNA] (PMID 37330271)
- NFIL3 protein affects the reaction [jujuboside A affects the reaction [[Midazolam co-treated with Lipopolysaccharides] affects the expression of TNF protein]] (PMID 37330271)
- NFIL3 protein affects the reaction [jujuboside A affects the reaction [[Midazolam co-treated with Lipopolysaccharides] affects the expression of TREM2 mRNA]] (PMID 37330271)
- NFIL3 protein affects the reaction [jujuboside A affects the reaction [[Midazolam co-treated with Lipopolysaccharides] affects the expression of TYROBP mRNA]] (PMID 37330271)
- NFIL3 protein affects the reaction [jujuboside A affects the reaction [[Midazolam co-treated with Lipopolysaccharides] affects the phosphorylation of RELA protein]] (PMID 37330271)
- NFIL3 protein affects the susceptibility to jujuboside A (PMID 37330271)
- 3-methyladenine inhibits the reaction [jujuboside A inhibits the reaction [lipopolysaccharide, E coli O55-B5 results in increased expression of NLRP3 protein]] (PMID 36502962)
- jujuboside A inhibits the reaction [lipopolysaccharide, E coli O55-B5 results in increased expression of NLRP3 protein] (PMID 36502962)
- 3-methyladenine inhibits the reaction [jujuboside A inhibits the reaction [lipopolysaccharide, E coli O55-B5 results in increased expression of NOS2 protein]] (PMID 36502962)
- jujuboside A inhibits the reaction [lipopolysaccharide, E coli O55-B5 results in increased expression of NOS2 protein] (PMID 36502962)
- jujuboside A affects the reaction [[Midazolam co-treated with Lipopolysaccharides] affects the phosphorylation of and affects the expression of RELA protein] (PMID 37330271)
- 3-methyladenine inhibits the reaction [jujuboside A promotes the reaction [lipopolysaccharide, E coli O55-B5 results in decreased expression of SQSTM1 protein]] (PMID 36502962)
- jujuboside A promotes the reaction [lipopolysaccharide, E coli O55-B5 results in decreased expression of SQSTM1 protein] (PMID 36502962)
- jujuboside A affects the reaction [[Midazolam co-treated with Lipopolysaccharides] affects the expression of TNF protein] (PMID 37330271)
- jujuboside A inhibits the reaction [Fatty Acids, Nonesterified promotes the reaction [Glucose results in increased expression of TNF protein]] (PMID 39059604)
- jujuboside A inhibits the reaction [lipopolysaccharide, E coli O55-B5 results in increased expression of TNF mRNA] (PMID 36502962)
- jujuboside A inhibits the reaction [lipopolysaccharide, E coli O55-B5 results in increased expression of TNF protein] (PMID 36502962)
- jujuboside A inhibits the reaction [Lipopolysaccharides results in increased expression of TNF mRNA] (PMID 37330271)
- jujuboside A inhibits the reaction [Lipopolysaccharides results in increased expression of TNF protein] (PMID 37330271)
- jujuboside A affects the reaction [[Midazolam co-treated with Lipopolysaccharides] affects the expression of TREM2 mRNA] (PMID 37330271)
- jujuboside A affects the reaction [[Midazolam co-treated with Lipopolysaccharides] affects the expression of TYROBP mRNA] (PMID 37330271)

Effects on cell and tissue processes:
- jujuboside A inhibits the reaction [lipopolysaccharide, E coli O55-B5 results in increased apoptotic process], in Myocytes, Cardiac (PMID 36502962)
- jujuboside A affects the reaction [[lipopolysaccharide, E coli O55-B5 results in increased autophagy] which results in increased autophagosome], in Myocardium (PMID 36502962)
- jujuboside A inhibits the reaction [[[Glucose co-treated with Fatty Acids, Nonesterified] affects cholesterol metabolic process] which results in increased abundance of Cholesterol], in Hepatocytes, Cell Line, Transformed (PMID 39059604)
- jujuboside A inhibits the reaction [[LEPR mutant form affects cholesterol metabolic process] which results in increased abundance of Cholesterol], in Liver (PMID 39059604)
- jujuboside A inhibits the reaction [[LEPR mutant form affects fatty acid metabolic process] which results in increased abundance of Fatty Acids, Nonesterified], in Liver (PMID 39059604)
- jujuboside A inhibits the reaction [Fatty Acids, Nonesterified promotes the reaction [[Glucose affects glutathione metabolic process] which results in decreased abundance of Glutathione]], in Hepatocytes, Cell Line, Transformed (PMID 39059604)
- jujuboside A inhibits the reaction [[LEPR mutant form affects glutathione metabolic process] which results in decreased abundance of Glutathione], in Liver (PMID 39059604)
- jujuboside A inhibits the reaction [[LEPR mutant form affects glycogen metabolic process] which results in decreased abundance of Glycogen], in Liver (PMID 39059604)
- jujuboside A inhibits the reaction [Glucose promotes the reaction [Fatty Acids, Nonesterified results in increased lipid droplet formation]], in Hepatocytes, Cell Line, Transformed (PMID 39059604)
- jujuboside A inhibits the reaction [LEPR mutant form results in increased lipid droplet formation], in Liver (PMID 39059604)
- jujuboside A inhibits the reaction [[LEPR mutant form results in increased lipid oxidation] which results in increased abundance of Malondialdehyde], in Liver (PMID 39059604)
- jujuboside A inhibits the reaction [Fatty Acids, Nonesterified promotes the reaction [[Glucose results in increased reactive oxygen species metabolic process] which results in increased abundance of Reactive Oxygen Species]], in Hepatocytes, Cell Line, Transformed (PMID 39059604)
- jujuboside A inhibits the reaction [[lipopolysaccharide, E coli O55-B5 results in increased reactive oxygen species metabolic process] which results in increased abundance of Reactive Oxygen Species], in Myocardium (PMID 36502962)
- jujuboside A inhibits the reaction [Fatty Acids, Nonesterified promotes the reaction [Glucose results in decreased superoxide dismutase activity]], in Hepatocytes, Cell Line, Transformed (PMID 39059604)
- jujuboside A inhibits the reaction [LEPR mutant form results in decreased superoxide dismutase activity], in Liver (PMID 39059604)
- jujuboside A inhibits the reaction [Glucose promotes the reaction [[Fatty Acids, Nonesterified affects triglyceride metabolic process] which results in increased abundance of Triglycerides]], in Hepatocytes, Cell Line, Transformed (PMID 39059604)
- jujuboside A inhibits the reaction [[LEPR mutant form affects triglyceride metabolic process] which results in increased abundance of Triglycerides], in Liver (PMID 39059604)
